Organism: Homo sapiens
Source: PhosphoSitePlus regulatory sites

Modified sites with a known effect (9):
- S214 phosphorylation: KIQELQAsQEARADH | domain MAD | function: molecular association, regulation; protein conformation; phosphorylation | process: cell cycle regulation; carcinogenesis, induced; DNA repair, induced; signaling pathway regulation | protein binding: Mad2 (induced); Ku80 (induced) | note: induces DNAPK phosphorylation, regulates MAD1/KU80 pathway; homodimerization | PMID 24728176; 32944396
- S546 phosphorylation: RTKVLHMsLNPTSVA | domain MAD | function: molecular association, regulation; intracellular localization | process: cell cycle regulation; carcinogenesis, induced; chromatin organization, altered; cell growth, induced | protein binding: ZWILCH (induced); ZW10 (induced); ROD1 (induced) | note: RZZ  (Rod1-ZW10-ZWILCH) complex | PMID 31291454
- S598 phosphorylation: AAASLPSsKEVAELK | domain MAD | function: molecular association, regulation | process: cell cycle regulation | protein binding: Mad2 (induced) | PMID 29162720
- S610 phosphorylation: ELKKQVEsAELKNQR | domain MAD | function: molecular association, regulation | process: cell cycle regulation | protein binding: Mad2 (induced) | PMID 29162720
- T624 phosphorylation: RLKEVFQtKIQEFRK | domain MAD | function: molecular association, regulation | process: cell cycle regulation | protein binding: Mad2 (induced) | PMID 29162720
- Y634 phosphorylation: QEFRKACyTLTGYQI | domain MAD | process: cell cycle regulation | PMID 29162720
- T680 phosphorylation: SKMQLLEtEFSHTVG | domain MAD | function: activity, induced; intracellular localization | process: cell cycle regulation | PMID 18922800
- T708 phosphorylation: PAFLSSLtLELFSRQ | domain MAD | function: intracellular localization | PMID 18922800
- T716 phosphorylation: LELFSRQtVA_____ | domain MAD | function: molecular association, regulation | process: cell cycle regulation | protein binding: Mad2 (induced) | PMID 29162720; 32202322

Protein: MAD1L1 (mitotic arrest deficient 1 like 1)
Protein type: Cell cycle regulation; Cytoskeletal
UniProt: Q9Y6D9
